Pathway figure: Identification of a gene-expression predictor for diagnosis and personalized stratification of lupus patients
Paper: Identification of a gene-expression predictor for diagnosis and personalized stratification of lupus patients. Yan Ding, et al. PLoS One. 2018;13(7):e0198325. PMC6033382, Fig 2
Possible Homo sapiens genes, matched automatically to the figure's text: TREX2, TREX1, MYD88, IL1R1

Caption: Pathway analyses of SLEmetaSig100 genes identified genes involving DNA sensors and the cytokines constructing an innate immune DNA-sensor model. SLEmetaSig100 genes are marked in white circles or rectangles. DNA sensors include MB21D1(cGAS), multiple TLR genes, TMEM173/STING, and IF16 genes. In the Toll-like receptor signaling pathway, the stimulation of DNA sensor genes by microbe-derived and/or host DNA are positively regulated by MYD88 and TMEM173/STING genes and negatively regulated by TREX1 and TREX2 genes. The downstream cytokine-cytokine receptor interaction genes include NF-kappa B signaling pathway mediated IFNs, inflammatory cytokines (e.g. IL1R1), and STATs mediated chemokines (CXCL and CXCR genes).
